Curated chemical-gene interactions, Comparative Toxicogenomics Database
Organism: Mus musculus

The compound binds to protein:
- Mthfs (PMID 17055997)

Compound: N-acetyldopamine (MeSH C006374)
